Possible Drosophila melanogaster genes, matched automatically to the figure's text: ras, Sos, Pten, Raf, Pdk, Akt, Tsc1, tor, mTor, foxo
Possible Homo sapiens genes, matched automatically to the figure's text: GRB2, PTEN, TSC2, TSC1

Caption: Simplified schematic representation of the insulin and TOR signaling pathways as they have been described in mammals and for which orthologous components have been described in D. melanogaster and some other insects. For a detailed overview of the pathway components the reader is referred to the text. Dashed lines represent indirect interactions. Abbreviations: ILP, insulin-like peptide; IR, insulin receptor; IRS, insulin receptor substrate; Grb2, growth factor receptor bound protein-2 [the Drosophila ortholog of which is termed the “downstream of receptor kinase” (Drk)]; Sos, son of sevenless; MEK, mitogen-activated ERK-activating kinase; ERK, extracellular signal regulated kinase; PI3K, phosphatidylinositol-3-kinase; PIP2, phosphatidylinositol-4,5-bisphosphate; PIP3, phosphatidylinositol-3,4,5-trisphosphate; PTEN, phosphatase and tensin homologue; PDK, phosphoinositide-dependent protein kinase; FOXO, forkhead box-related transcription factors, class O; TSC1-2, tuberous sclerosis 1-2 complex; TOR, target of rapamycin. [Figure adapted from Claeys et al. ().]
Paper: Eat to reproduce: a key role for the insulin signaling pathway in adult insects. Liesbeth Badisco, et al. Front Physiol. 2013;4:202. PMC3735985, F1
Pathway figure: Simplified schematic representation of the insulin and TOR signaling pathways as they have been described in mammals and for which orthologous components have been described in D
